A human signalling or metabolic network element (an asterisk marks a variant)

Definition:
(Vemurafenib,Dabrafenib,Encorafenib) -| BRAF*

Steps:
1) (Vemurafenib,Dabrafenib,Encorafenib) ((Vemurafenib (JAN/USAN/INN), Dabrafenib mesylate (USAN), Encorafenib (JAN/USAN/INN))) inhibits BRAF*.

Variants:
673v1  BRAF mutation

Perturbants:
D09996  Vemurafenib
D10104  Dabrafenib mesylate
D11053  Encorafenib

Genes:
BRAF; B-Raf proto-oncogene, serine/threonine kinase (GeneID 673)

The network described above: Kinase inhibitor to BRAF mutation
KEGG network element N10007, Homo sapiens
Type: Drug target

References:
Rahman MA et al. BRAF inhibitors: From the laboratory to clinical trials. Crit Rev Oncol Hematol 90:220-32 (2014) doi:10.1016/j.critrevonc.2013.12.008
Holderfield M et al. Targeting RAF kinases for cancer therapy: BRAF-mutated melanoma and beyond. Nat Rev Cancer 14:455-67 (2014) doi:10.1038/nrc3760
